Organism: Trichlorobacter lovleyi (strain ATCC BAA-1151 / DSM 17278 / SZ) (Geobacter lovleyi)

Sub-pathway: CMP-3-deoxy-D-manno-octulosonate from 3-deoxy-D-manno-octulosonate and CTP
Step 1 of 1: 3-deoxy-manno-octulosonate cytidylyltransferase, gene kdsB (Glov_1728), UniProt B3EAK6, EC 2.7.7.38
  3-deoxy-alpha-D-manno-oct-2-ulosonate + CTP = CMP-3-deoxy-beta-D-manno-octulosonate + diphosphate [RHEA:23448]
  Location: Cytoplasm
  Evidence for the pathway: by sequence model

Pathway: CMP-3-deoxy-D-manno-octulosonate biosynthesis (nucleotide-sugar biosynthesis) in Trichlorobacter lovleyi (strain ATCC BAA-1151 / DSM 17278 / SZ) (Geobacter lovleyi).
